An enzyme

## Reaction
- acetyl-CoA + choline = CoA + O-acetylcholine

## Reactions in KEGG
- Acetyl-CoA + Choline <=> CoA + Acetylcholine (R01023)

## Substrates
- acetyl-CoA; choline

## Products
- CoA; O-acetylcholine

## Pathways
- Glycerophospholipid metabolism (map00564)

Name of this enzyme: choline O-acetyltransferase
EC 2.3.1.6
Class: Transferases > Acyltransferases > Transferring groups other than aminoacyl groups
Systematic name: acetyl-CoA:choline O-acetyltransferase
Also called: choline acetylase; choline acetyltransferase

## Comment
- Propanoyl-CoA can act, more slowly, in place of acetyl-CoA.

## Orthologs
- choline O-acetyltransferase (CHAT, K00623): human CHAT

## History
- EC 2.3.1.6 created 1961

## References
- BERMAN R et al. Choline acetylase specificity in relation to biological function. Biochim Biophys Acta 12:315-24 (1953) PMID:13115440
- BERRY JF and WHITTAKER VP. The acyl-group specificity of choline acetylase. Biochem J 73:447-58 (1959) PMID:13799882
- FRITZ IB and SCHULTZ SK. CARNITINE ACETYLTRANSFERASE. II. INHIBIITON BY CARNITINE ANALOGUES AND BY SULFHYDRYL REAGENTS. J Biol Chem 240:2188-92 (1965) PMID:14299645
- Schuberth J. Choline acetyltransferase. Purification and effect of salts on the mechanism of the enzyme-catalysed reaction. Biochim Biophys Acta 122:470-481 (1966)
